Cyp1a1: innate immunity interactions
Curated in InnateDB. Organism: Mus musculus.

Ahr interacts with Cyp1a1 (physical association; Cyp1a1 dna). unspecified method, PMID 2550446; unspecified method, PMID 8849333; chromatin immunoprecipitation assay, microglial cell, cerebral cortex, PMID 25690886
Sin3a interacts with Cyp1a1 (physical association; Cyp1a1 dna). chromatin immunoprecipitation assay, hepatoma cell line, PMID 25305016